Organism: Homo sapiens

## Subunits
Bloom syndrome protein (BLM, UniProt P54132), EC 3.6.4.12. Participates in DNA replication and repair. Exhibits a magnesium-dependent ATP-dependent DNA-helicase activity that unwinds single- and double-stranded DNA in a 3'-5' direction. Involved in 5'-end resection of DNA during double-strand break (DSB) repair: unwinds DNA and recruits DNA2 which mediates the cleavage of 5'-ssDNA.
TATA box-binding protein-like protein 1 (TBPL1, UniProt P62380). Part of a specialized transcription system that mediates the transcription of most ribosomal proteins through the 5'-TCT-3' motif which is a core promoter element at these genes. Seems to also mediate the transcription of NF1. Does not bind the TATA box.

Enzyme or complex: BLM-TRF2 complex